Organism: Methanothermobacter thermautotrophicus (strain ATCC 29096 / DSM 1053 / JCM 10044 / NBRC 100330 / Delta H) (Methanobacterium thermoautotrophicum)

Member: Cobalt transport protein CbiN, gene cbiN (MTH_131), UniProt O26234
  Location: Cell membrane; Multi-pass membrane protein
  Function: Part of the energy-coupling factor (ECF) transporter complex CbiMNOQ involved in cobalt import.
  Evidence for the pathway: by sequence model
Member: Probable cobalamin biosynthesis protein CobD, gene cobD (MTH_1409), UniProt O27460
  Location: Cell membrane; Multi-pass membrane protein
  Function: Converts cobyric acid to cobinamide by the addition of aminopropanol on the F carboxylic group.
Member: Probable cobyric acid synthase, gene cobQ (MTH_787), UniProt O26880
  Function: Catalyzes amidations at positions B, D, E, and G on adenosylcobyrinic A,C-diamide. NH(2) groups are provided by glutamine, and one molecule of ATP is hydrogenolyzed for each amidation (By similarity).

Sub-pathway: cob(II)yrinate a,c-diamide from sirohydrochlorin (anaerobic route)
Step 1 of 10: Sirohydrochlorin cobaltochelatase, gene cbiX (MTH_1397), UniProt O27448, EC 4.99.1.3, 4.99.1.11
  Co-sirohydrochlorin + 2 H(+) = sirohydrochlorin + Co(2+) [RHEA:15893] PMID:12686546
  Ni-sirohydrochlorin + 2 H(+) = sirohydrochlorin + Ni(2+) [RHEA:52796]
  Function: Catalyzes the insertion of Co(2+) into sirohydrochlorin as part of the anaerobic pathway to cobalamin biosynthesis (PubMed:12686546). Involved in the biosynthesis of the unique nickel-containing tetrapyrrole coenzyme F430, the prosthetic group of methyl-coenzyme M reductase (MCR), which plays a key role in methanogenesis and anaerobic methane oxidation (Potential). Catalyzes the insertion of Ni(2+) into sirohydrochlorin to yield Ni-sirohydrochlorin (Potential).
  Evidence for the pathway: experimental (PMID:12686546)
Step 3 of 10: Probable cobalt-factor III C(17)-methyltransferase, gene cbiH (MTH_1403), UniProt O27454, EC 2.1.1.-
  Co(II)-factor III + S-adenosyl-L-methionine + H(+) = Co(II)-factor IV + S-adenosyl-L-homocysteine [RHEA:45852]
Step 6 of 10: Cobalt-precorrin-5B C(1)-methyltransferase, gene cbiD (MTH_808), UniProt O26899, EC 2.1.1.195
  Co-precorrin-5B + S-adenosyl-L-methionine = Co-precorrin-6A + S-adenosyl-L-homocysteine [RHEA:26285]
  Function: Catalyzes the methylation of C-1 in cobalt-precorrin-5B to form cobalt-precorrin-6A.
  Evidence for the pathway: by sequence model
Step 7 of 10: Cobalt-precorrin-6A reductase, gene cbiJ (MTH_1002), UniProt O27083, EC 1.3.1.106
  Co-precorrin-6B + NAD(+) = Co-precorrin-6A + NADH + H(+) [RHEA:15625]
Step 8 of 10: Probable cobalt-precorrin-6B C(15)-methyltransferase (decarboxylating), gene cbiT (MTH_146), UniProt O26249, EC 2.1.1.196
  Co-precorrin-6B + S-adenosyl-L-methionine = Co-precorrin-7 + S-adenosyl-L-homocysteine + CO2 [RHEA:36067]
  Evidence for the pathway: by sequence model
Step 9 of 10: Cobalt-precorrin-8 methylmutase, gene cbiC (MTH_227), UniProt O26329, EC 5.4.99.60
  Co-precorrin-8X = cob(II)yrinate [RHEA:16209]
Step 10 of 10: Cobyrinate a,c-diamide synthase, gene cbiA (MTH_1460), UniProt O27509, EC 6.3.5.11, 6.3.5.12
  cob(II)yrinate + 2 L-glutamine + 2 ATP + 2 H2O = cob(II)yrinate a,c diamide + 2 L-glutamate + 2 ADP + 2 phosphate + 2 H(+) [RHEA:26289]
  Ni-sirohydrochlorin + 2 L-glutamine + 2 ATP + 2 H2O = Ni-sirohydrochlorin a,c-diamide + 2 L-glutamate + 2 ADP + 2 phosphate + 2 H(+) [RHEA:52896]
  Cofactors: Mg(2+)
  Function: Catalyzes the ATP-dependent amidation of the two carboxylate groups at positions a and c of cobyrinate, using either L-glutamine or ammonia as the nitrogen source. Involved in the biosynthesis of the unique nickel-containing tetrapyrrole coenzyme F430, the prosthetic group of methyl-coenzyme M reductase (MCR), which plays a key role in methanogenesis and anaerobic methane oxidation. Catalyzes the ATP-dependent amidation of the two carboxylate groups at positions a and c of Ni-sirohydrochlorin, using L-glutamine or ammonia as the nitrogen source.
  Evidence for the pathway: by sequence model

Sub-pathway: adenosylcobalamin from cob(II)yrinate a,c-diamide
Step 7 of 7: Adenosylcobinamide-GDP ribazoletransferase, gene cobS (MTH_1112), UniProt O27184, EC 2.7.8.26
  alpha-ribazole + adenosylcob(III)inamide-GDP = adenosylcob(III)alamin + GMP + H(+) [RHEA:16049]
  alpha-ribazole 5'-phosphate + adenosylcob(III)inamide-GDP = adenosylcob(III)alamin 5'-phosphate + GMP + H(+) [RHEA:23560]
  Cofactors: Mg(2+)
  Location: Cell membrane; Multi-pass membrane protein
  Evidence for the pathway: by sequence model

Pathway: adenosylcobalamin biosynthesis (cofactor biosynthesis) in Methanothermobacter thermautotrophicus (strain ATCC 29096 / DSM 1053 / JCM 10044 / NBRC 100330 / Delta H) (Methanobacterium thermoautotrophicum).
